yhgC
Bacillus subtilis 168, DBTBS 4.1

Genes
Genes Synonyms Direction Genome position Function COG ID
yhgC yixC - 1083229..1083729 COG2329R

Operon evidence: Genome analysis
Reference: Popham DL & Setlow P (1993)

Promoters

No Data

Terminator

Terminator sequence Absolute position Position from stop codon Free energy [kcal/mol] Downstream of
GAATAGCTGCCGGCATGTCCGGCAGCTTATTTTATTGGGAG
     >>>>>>>>     <<<<<<<<
1083209..1083229
0..20
-17.1
yhgC
